Multifaceted roles of WRKY transcription factors in abiotic stress and flavonoid biosynthesis
Multifaceted roles of WRKY transcription factors in abiotic stress and flavonoid biosynthesis. Jinnan Zhang, et al. Front Plant Sci. 2023;14:1303667. PMC10758500, F3

Depiction of the role of WRKY in the biosynthesis of flavonoid. The complex role of WRKY in regulating flavonoid biosynthesis highlights its crucial function in this pathway and subsequent stress responses in plants. The WRKY protein modulates flavonoid biosynthesis by controlling the expression of flavonoid biosynthesis genes in various ways. MdWRKY1 and VqWRKY56 can influence the transcription of CHS, while VvWRKY26 can control CHI expression by forming the MBWW complex. PbWRKY75 might enhance the expression of DFR. MdWRKY11, MdWRKY71-L, MdWRKY40, and MdWRKY75 can directly or indirectly control the expression of UFGT. MdWRKY72, MdWRKY11, PpWRKY44, and PyWRKY26 can impact anthocyanin synthesis by forming the MYB-WRKY complex. In addition to positive regulation, MdWRKY41 also has a role in negatively regulating ANR synthesis. All these pathways influence the synthesis of anthocyanin or proanthocyanidin ultimately. Arrows represent positive regulation, and T-bars represent negative regulation. CHS, chalcone synthase; CHI, chalcone isomerase; F3H: flavanone 3-hydroxylase; DFR, dihydroflavonol 4-reductase; ANS, anthocyanidin synthase; ANR, anthocyanin reductase; UFGT, flavonoid 3-O-glycosyl-transferase.
